RUNX3: innate immunity interactions
Curated in InnateDB. Organism: Homo sapiens.

- Complex of 3 interactors (physical association). electrophoretic mobility supershift assay, natural killer cell, peripheral blood mononuclear cell, PMID 15778373
- Complex of 3 interactors (physical association). unspecified method, PMID 15778373; electrophoretic mobility supershift assay, natural killer cell, peripheral blood mononuclear cell, PMID 15778373; electrophoretic mobility supershift assay, natural killer cell, acute lymphoblastic leukemia cell line, PMID 22467658
- Complex of 3 interactors (physical association; KIR2DL4 dna). unspecified method, PMID 15778373; electrophoretic mobility supershift assay, natural killer cell, peripheral blood mononuclear cell, PMID 15778373; electrophoretic mobility supershift assay, natural killer cell, acute lymphoblastic leukemia cell line, PMID 22467658
- Phosphorylation of RUNX3 by SRC (phosphorylation reaction; SRC as enzyme, RUNX3 as enzyme target). protein kinase assay, PMID 20100835
- RUNX3 interacts with FYN (physical association). anti tag coimmunoprecipitation, epithelial cell, embryonic kidney cell line, PMID 20100835
- RUNX3 interacts with KIR3DL1 (physical association; KIR3DL1 dna). electrophoretic mobility supershift assay, natural killer cell, acute lymphoblastic leukemia cell line, PMID 22467658
- RUNX3 interacts with KIR3DL3 (physical association; KIR3DL3 dna). electrophoretic mobility supershift assay, natural killer cell, peripheral blood mononuclear cell, PMID 15778373
- RUNX3 interacts with LCK (physical association). anti tag coimmunoprecipitation, epithelial cell, embryonic kidney cell line, PMID 20100835
- SRC interacts with RUNX3 (physical association). pull down, PMID 20100835; anti tag coimmunoprecipitation, epithelial cell, embryonic kidney cell line, PMID 20100835
- TBX21 interacts with RUNX3 (physical association; RUNX3 dna). chromatin immunoprecipitation assay, T-helper 1 cell, peripheral blood, PMID 23232398